EC 3.4.24.26: pseudolysin (BRENDA) (part 3 of 3)
Reaction: Hydrolysis of proteins including elastin, collagen types III and IV, fibronectin and immunoglobulin A, generally with bulky hydrophobic group at P1'. Insulin B chain cleavage pattern identical to that of thermolysin, but specificity differs in other respects

Adekoya, O.; Sjoeli, S.; Wuxiuer, Y.; Bilto, I.; Marques, S.; Santos, M.; Nuti, E.; Cercignani, G.; Rossello, A.; Winberg, J.; Sylte, I. Inhibition of pseudolysin and thermolysin by hydroxamate-based MMP inhibitors (2014), Eur. J. Med. Chem., 89, 340-348.
Organisms: Bacillus thermoproteolyticus
Substrates and products: 7-methoxycoumarin-4-yl-acetyl-Arg-Pro-Pro-Gly-Phe-Ser-Ala-Phe-Lys-(2,4-dinitrophenyl)-OH -> ?; Abz-Ala-Gly-Leu-Ala-4-nitrobenzylamide + H2O -> ?
Metals and ions: Zn2+ (the enzyme has a catalytic zinc ion at the active site cleft with a tetrahedral coordination formed by the two histidines of a HEXXH motif, and a glutamic acid located 18-72 residues C-terminal of the HEXXH motif. The fourth zinc coordinating ligand in the free enzyme is a water molecule)
Inhibitors (-): 2-[(biphenyl-4-ylsulfonyl)[2-(hydroxyamino)-2-oxoethyl]amino]-N-[2-(4-sulfamoylphenyl)ethyl]acetamide (non-preferred name); 2-[benzyl[2-(hydroxyamino)-2-oxoethyl]amino]-N-[2-(4-sulfamoylphenyl)ethyl]acetamide (non-preferred name) (the phenyl group of the strong binder occupies the S'2-subpocket, while a second ring system occupy the S1-subpocket in both thermolysin, EC 3.4.24.27, and pseudolysin); 2-[benzyl[2-(hydroxyamino)-2-oxoethyl]amino]-N-[3-(4-phenylpiperazin-1-yl)propyl]acetamide (non-preferred name) (the phenyl group of the strong binder occupies the S'2-subpocket, while a second ring system occupy the S1-subpocket in both thermolysin, EC 3.4.24.27, and pseudolysin); 2-[[2-(hydroxyamino)-2-oxoethyl][(4-methoxyphenyl)sulfonyl]amino]-N-[2-(4-sulfamoylphenyl)ethyl]acetamide (non-preferred name); 2-[[2-(hydroxyamino)-2-oxoethyl][(4-phenoxyphenyl)sulfonyl]amino]-N-[2-(4-sulfamoylphenyl)ethyl]acetamide (non-preferred name); inhibitor synthesis, docking analysis and binding structure, molecular modeling and Molecular dynamics simulation of pseudolysin-ligand interactions, overview. When the compounds possess two ring systems, the largest and most electron rich ring system seems to occupy the S1-subpocket. The fourth zinc coordinating ligand in the free enzyme is a water molecule. Upon inhibitor binding this water molecule is replaced by a metal binding group of the inhibitor; N-[(2R)-1-(hydroxyamino)-3-methyl-1-oxobutan-2-yl]-N-[(4-phenoxyphenyl)sulfonyl]glycine; [(biphenyl-4-ylmethyl)[2-(hydroxyamino)-2-oxoethyl]amino]acetic acid; [(biphenyl-4-ylsulfonyl)[2-(hydroxyamino)-2-oxoethyl]amino]acetic acid; [1-[2-(hydroxyamino)-2-oxoethyl]-2-[3-(4-phenylpiperazin-1-yl)propyl]hydrazinyl]acetic acid; [[(4-methoxyphenyl)sulfonyl](2-oxo-2-[[2-(4-sulfamoylphenyl)ethyl]amino]ethyl)amino]acetic acid; [[2-(hydroxyamino)-2-oxoethyl](4-nitrobenzyl)amino]acetic acid; [[2-(hydroxyamino)-2-oxoethyl](4-phenoxybenzyl)amino]acetic acid; [[2-(hydroxyamino)-2-oxoethyl][(4-methoxyphenyl)sulfonyl]amino]acetic acid; [[2-(hydroxyamino)-2-oxoethyl][(4-phenoxyphenyl)sulfonyl]amino]acetic acid
IC50: 0.0004 mM for 2-[benzyl[2-(hydroxyamino)-2-oxoethyl]amino]-N-[2-(4-sulfamoylphenyl)ethyl]acetamide (non-preferred name) (pH 7.8, 37°C, versus substrate Abz-Ala-Gly-Leu-Ala-4-nitrobenzylamide); 0.0028 mM for 2-[benzyl[2-(hydroxyamino)-2-oxoethyl]amino]-N-[3-(4-phenylpiperazin-1-yl)propyl]acetamide (non-preferred name) (pH 7.8, 37°C, versus substrate 7-methoxycoumarin-4-yl-Arg-Pro-Pro-Gly-Phe-Ser-Ala-Phe-Lys-(2,4-dinitrophenyl)-OH); 0.0067 mM for 2-[benzyl[2-(hydroxyamino)-2-oxoethyl]amino]-N-[3-(4-phenylpiperazin-1-yl)propyl]acetamide (non-preferred name) (pH 7.8, 37°C, versus substrate Abz-Ala-Gly-Leu-Ala-4-nitrobenzylamide); 0.015 mM for 2-[[2-(hydroxyamino)-2-oxoethyl][(4-methoxyphenyl)sulfonyl]amino]-N-[2-(4-sulfamoylphenyl)ethyl]acetamide (non-preferred name) (pH 7.8, 37°C, versus substrate Abz-Ala-Gly-Leu-Ala-4-nitrobenzylamide); 0.016 mM for 2-[[2-(hydroxyamino)-2-oxoethyl][(4-phenoxyphenyl)sulfonyl]amino]-N-[2-(4-sulfamoylphenyl)ethyl]acetamide (non-preferred name) (pH 7.8, 37°C, versus substrate Abz-Ala-Gly-Leu-Ala-4-nitrobenzylamide); 0.02 mM for [[2-(hydroxyamino)-2-oxoethyl](4-nitrobenzyl)amino]acetic acid (pH 7.8, 37°C, versus substrate Abz-Ala-Gly-Leu-Ala-4-nitrobenzylamide); 0.031 mM for 2-[(biphenyl-4-ylsulfonyl)[2-(hydroxyamino)-2-oxoethyl]amino]-N-[2-(4-sulfamoylphenyl)ethyl]acetamide (non-preferred name) (pH 7.8, 37°C, versus substrate Abz-Ala-Gly-Leu-Ala-4-nitrobenzylamide); 0.033 mM for 2-[[2-(hydroxyamino)-2-oxoethyl][(4-methoxyphenyl)sulfonyl]amino]-N-[2-(4-sulfamoylphenyl)ethyl]acetamide (non-preferred name) (pH 7.8, 37°C, versus substrate 7-methoxycoumarin-4-yl-Arg-Pro-Pro-Gly-Phe-Ser-Ala-Phe-Lys-(2,4-dinitrophenyl)-OH); 0.046 mM for [[2-(hydroxyamino)-2-oxoethyl][(4-phenoxyphenyl)sulfonyl]amino]acetic acid (pH 7.8, 37°C, versus substrate 7-methoxycoumarin-4-yl-Arg-Pro-Pro-Gly-Phe-Ser-Ala-Phe-Lys-(2,4-dinitrophenyl)-OH); 0.082 mM for N-[(2R)-1-(hydroxyamino)-3-methyl-1-oxobutan-2-yl]-N-[(4-phenoxyphenyl)sulfonyl]glycine (pH 7.8, 37°C, versus substrate Abz-Ala-Gly-Leu-Ala-4-nitrobenzylamide); 0.121 mM for [(biphenyl-4-ylmethyl)[2-(hydroxyamino)-2-oxoethyl]amino]acetic acid (pH 7.8, 37°C, versus substrate Abz-Ala-Gly-Leu-Ala-4-nitrobenzylamide); 0.15 mM for [(biphenyl-4-ylsulfonyl)[2-(hydroxyamino)-2-oxoethyl]amino]acetic acid (pH 7.8, 37°C, versus substrate Abz-Ala-Gly-Leu-Ala-4-nitrobenzylamide); 0.153 mM for [[2-(hydroxyamino)-2-oxoethyl][(4-methoxyphenyl)sulfonyl]amino]acetic acid (pH 7.8, 37°C, versus substrate 7-methoxycoumarin-4-yl-Arg-Pro-Pro-Gly-Phe-Ser-Ala-Phe-Lys-(2,4-dinitrophenyl)-OH); 0.169 mM for [[2-(hydroxyamino)-2-oxoethyl][(4-methoxyphenyl)sulfonyl]amino]acetic acid (pH 7.8, 37°C, versus substrate Abz-Ala-Gly-Leu-Ala-4-nitrobenzylamide); 0.186 mM for [[2-(hydroxyamino)-2-oxoethyl][(4-phenoxyphenyl)sulfonyl]amino]acetic acid (pH 7.8, 37°C, versus substrate Abz-Ala-Gly-Leu-Ala-4-nitrobenzylamide); 0.2 mM for [[2-(hydroxyamino)-2-oxoethyl](4-phenoxybenzyl)amino]acetic acid (pH 7.8, 37°C, versus substrate Abz-Ala-Gly-Leu-Ala-4-nitrobenzylamide); 0.241 mM for [(biphenyl-4-ylsulfonyl)[2-(hydroxyamino)-2-oxoethyl]amino]acetic acid (pH 7.8, 37°C, versus substrate 7-methoxycoumarin-4-yl-Arg-Pro-Pro-Gly-Phe-Ser-Ala-Phe-Lys-(2,4-dinitrophenyl)-OH); 0.276 mM for 2-[[2-(hydroxyamino)-2-oxoethyl][(4-phenoxyphenyl)sulfonyl]amino]-N-[2-(4-sulfamoylphenyl)ethyl]acetamide (non-preferred name) (pH 7.8, 37°C, versus substrate 7-methoxycoumarin-4-yl-Arg-Pro-Pro-Gly-Phe-Ser-Ala-Phe-Lys-(2,4-dinitrophenyl)-OH); 0.282 mM for [[(4-methoxyphenyl)sulfonyl](2-oxo-2-[[2-(4-sulfamoylphenyl)ethyl]amino]ethyl)amino]acetic acid (pH 7.8, 37°C, versus substrate Abz-Ala-Gly-Leu-Ala-4-nitrobenzylamide); 0.33 mM for [1-[2-(hydroxyamino)-2-oxoethyl]-2-[3-(4-phenylpiperazin-1-yl)propyl]hydrazinyl]acetic acid (pH 7.8, 37°C, versus substrate Abz-Ala-Gly-Leu-Ala-4-nitrobenzylamide); 0.336 mM for N-[(2R)-1-(hydroxyamino)-3-methyl-1-oxobutan-2-yl]-N-[(4-phenoxyphenyl)sulfonyl]glycine (pH 7.8, 37°C, versus substrate 7-methoxycoumarin-4-yl-Arg-Pro-Pro-Gly-Phe-Ser-Ala-Phe-Lys-(2,4-dinitrophenyl)-OH)
IC50: 0.43 mM for [[2-(hydroxyamino)-2-oxoethyl](4-phenoxybenzyl)amino]acetic acid (pH 7.8, 37°C, versus substrate 7-methoxycoumarin-4-yl-Arg-Pro-Pro-Gly-Phe-Ser-Ala-Phe-Lys-(2,4-dinitrophenyl)-OH)
Function: evolution (thermolysin and pseudolysin belong to subclan MA(E) of peptidases, also known as the Glu-zincins, of the matrix metalloproteinases family of zinc-containing endoproteinases with broad substrate specificity and extracellular matrix components are among the substrates); the glutamic acid of the HEXXH motif is catalytically important
pH optimum: 7.8 (assay at)
Temperature optimum: 37 °C (assay at)

Bian, F.; Yue, S.; Peng, Z.; Zhang, X.; Chen, G.; Yu, J.; Xuan, N.; Bi, Y. A comprehensive alanine-scanning mutagenesis study reveals roles for salt bridges in the structure and activity of Pseudomonas aeruginosa elastase (2015), PLoS ONE, 10, e121108.
Organisms: Pseudomonas aeruginosa
Substrates and products: 3-(2-furylacryloyl)glycyl-L-leucine amide + H2O -> ?; casein + H2O -> ?
Function: evolution (the enzyme is an M4 family metalloprotease); salt bidges in the enzyme, structure overview. Relationship between salt bridges and stability/enzymatic activity, structure analysis and molecular dynamics using crystal structure with PDB ID 1EZM, overview
Variants: D168A (site-directed mutagenesis, inactive mutant); D189A (site-directed mutagenesis, the mutant shows decreased thermal stabilities and increased activities compared to the wild-type enzyme); D201A (site-directed mutagenesis, the mutant shows slightly increased thermal stability and slightly decreased activity compared to the wild-type enzyme); E249A (site-directed mutagenesis, the mutant shows both decreased thermal stability and decreased activity compared to the wild-type enzyme); R179A (site-directed mutagenesis, the mutant shows decreased thermal stabilities and increased activities compared to the wild-type enzyme); R198A (site-directed mutagenesis, inactive mutant); R205A (site-directed mutagenesis, the mutant shows slightly increased thermal stability and slightly decreased activity compared to the wild-type enzyme); R245A (site-directed mutagenesis); R253A (site-directed mutagenesis, inactive mutant); R279A (site-directed mutagenesis, inactive mutant)
pH optimum: 8
Temperature optimum: 30 °C
Cloning: recombinant expression of wild-type and mutant enzymes in Escherichia coli strain BL21 (DE3)
Purification: recombinant wild-type and mutant enzymes from Escherichia coli strain BL21 (DE3) by ammonium sulfate fractionation, anion exchange chromatography
Names used: elastase; PAE

Odunuga, O.; Adekoya, O.; Sylte, I. High-level expression of pseudolysin, the extracellular elastase of Pseudomonas aeruginosa, in Escherichia coli and its purification (2015), Protein Expr. Purif., 113, 79-84.
Organisms: Pseudomonas aeruginosa
Substrates and products: N-succinyl-Ala-Ala-Ala-4-nitroanilide + H2O -> N-succinyl-Ala-Ala-Ala + 4-nitroaniline
Metals and ions: Zn2+ (a zinc metalloprotease)
Specific activity: 3.2 µmol/min/mg (purified recombinant enzyme from Escherichia coli expression, pH 8.0, 25°C, substrate N-succinyl-Ala-Ala-Ala-4-nitroanilide)
Function: evolution (pseudolysin belongs to the thermolysin-like family of metallopeptidases)
Localisation: extracellular
Subunits: x * 34160, sequence calculation
Molecular weight: 34160 Da (x * 34160, sequence calculation)
pH optimum: 8 (assay at)
Temperature optimum: 25 °C (assay at)
Cloning: gene lasB, recombinant expression in Escherichia coli and in Pichia pastoris and secretion of the enzyme, large-scale expression of His-tagged enzyme under the control of the T7 promoter in Escherichia coli strain BL21(DE3) in inclusion bodies
Purification: solubilized recombinant His-tagged enzyme from Escherichia coli cells by metal affinity chromatography, or the enzyme is simultaneously further purified, refolded and buffer-exchanged on a preparative Superdex 200 column by a modified urea reverse-gradient gel filtration
Renaturation: solubilization of recombinant His-tagged enzyme from strain BL21(DE3) in inclusion bodies by 8 M urea
Application: industry (pseudolysin is a biotechnologically important enzyme in the tanning industry)
Names used: elastase

Yang, J.; Zhao, H.; Ran, L.; Li, C.; Zhang, X.; Su, H.; Shi, M.; Zhou, B.; Chen, X.; Zhang, Y. Mechanistic insights into elastin degradation by pseudolysin, the major virulence factor of the opportunistic pathogen Pseudomonas aeruginosa (2015), Sci. Rep., 5, 9936.
Organisms: Pseudomonas aeruginosa
Protein: lasB (P14756)
Natural substrates and products: Elastin + H2O -> ? (human tropoelastin)
Substrates and products: Elastin + H2O -> ? (pseudolysin bound to bovine elastin fibers and preferred to attack peptide bonds with hydrophobic residues at the P1 and P1' positions in the hydrophobic domains of elastin)
Metals and ions: Zn2+ (a zinc metalloprotease)
Inhibitors (-): N-alpha mercaptoamide-containing dipeptides as inhibitors; N-(1-carboxy-3-phenylpropyl)-phenylalanyl-alpha-asparagine (enzyme binding structure analysis, PDB ID 1U4G. The inhibitor is bound in the S1-S1 sub-sites of pseudolysin by hydrogen bonding and hydrophobic and weak van der Waal's interactions)
Function: evolution (pseudolysin is a Zn2+ metalloprotease of the thermolysin family); mechanism of action of endopeptidase pseudolysin on elastin binding and degradation, pseudolysin has a preference for aromatic and/or large aliphatic amino acids at the P1' position and a distinct bias against acidic residues at the P2' position, overview; physiological function (pseudolysin is the most abundant protease secreted by Pseudomonas aeruginosa and is the major extracellular virulence factor of this opportunistic human pathogen. Pseudolysin destroys human tissues by solubilizing elastin)
pH optimum: an endopeptidase active at neutral pH; 8 (assay at)
Temperature optimum: 55 °C (assay at)

Galdino, A.C.M.; de Oliveira, M.P.; Ramalho, T.C.; de Castro, A.A.; Branquinha, M.H.; Santos, A.L.S. Anti-virulence strategy against the multidrug-resistant bacterial pathogen Pseudomonas aeruginosa pseudolysin (elastase B) as a potential druggable target (2019), Curr. Protein Pept. Sci., 20, 471-487 .
Organisms: Pseudomonas aeruginosa
Substrates and products: azocasein + H2O -> ?; IgG + H2O -> ?; N-succinyl-Ala-Ala-Ala-4-nitroanilide + H2O -> N-succinyl-Ala-Ala-Ala + 4-nitroaniline; nucleoside diphosphate kinase + H2O -> ?
Metals and ions: Zn2+ (zinc-dependent metallopeptidase)
Inhibitors (-): 1,10-phenanthroline (1 mM, complete inhibition); 1-(biphenyl-4-ylmethyl)-3-hydroxy-2-methylpyridine-4(1H)-thione; 5-fluorouracil; Baicalin; dehydroleucodine; EDTA; EGTA; eriodictyol; eugenol; HS-CH2-CO-Phe-Tyr-NH2 (at 0.2 mM and 0.025 mM inhibits the degradation of the pseudolysin natural substrates nucleoside diphosphate kinase and IgG, respectively); HSAc-Leu-Phe (0.1 mM, inhibits 97% of the degradation of azocasein and elastin substrates by pseudolysin); HSAc-Phe-Leu (0.1 mM, inhibits 97% of the degradation of azocasein and elastin substrates by pseudolysin); N-aryl mercaptoacetamide; N-mercaptoacetyl-Phe-Tyr-amide; naringenin; phosphoramidon (powerful inhibition action on pseudolysin); taxifolin; vitexin; zingerone
Ki: 0.000041 mM for N-mercaptoacetyl-Phe-Tyr-amide (pH and temperature not specified in the publication)
IC50: 0.0000059 mM for N-aryl mercaptoacetamide (pH and temperature not specified in the publication); 0.00273 mM for 1-(biphenyl-4-ylmethyl)-3-hydroxy-2-methylpyridine-4(1H)-thione (pH and temperature not specified in the publication)
Function: physiological function (the enzyme outstands as a pivotal virulence attribute during the infectious process, playing multifunctional roles in different aspects of the pathogen-host interaction. Most abundant peptidase found in pseudomonal secretions, which contributes to the invasiveness of Pseudomonas aeruginosa due to its ability to cleave several extracellular matrix proteins and to disrupt the basolateral intercellular functions present in the host tissues. Pseudolysin makes Pseudomonas aeruginosa able to overcome host defenses by the hydrolysis of many immunologically relevant molecules, including antibodies and complement components)
Localisation: extracellular (most abundant peptidase found in pseudomonal secretions, which contributes to the invasiveness of Pseudomonas aeruginosa due to its ability to cleave several extracellular matrix proteins and to disrupt the basolateral intercellular functions present in the host tissues)
Molecular weight: 33000 Da
Application: medicine (the enzyme is a promising target for the development of new anti-virulence compounds)
Names used: elastase B

Jose, D.; Mohandas, A.; Bright Singh, I. Bioprocess technology for LasB protease (elastase) production from Pseudomonas aeruginosa MCCB 123 (2018), Indian J. Biotechnol., 17, 284-289 .
Organisms: Pseudomonas aeruginosa, Pseudomonas aeruginosa MCCB 123
Protein: G1EMI7 [Pseudomonas aeruginosa, Pseudomonas aeruginosa MCCB 123]
Substrates and products: casein + H2O -> ? [Pseudomonas aeruginosa, Pseudomonas aeruginosa MCCB 123]; Elastin + H2O -> ? [Pseudomonas aeruginosa, Pseudomonas aeruginosa MCCB 123]
Localisation: extracellular [Pseudomonas aeruginosa]
Stability: persistanence in the presence of Ca2+ and Mg2+ [Pseudomonas aeruginosa]
Application: industry (potential application in the leather industry and as a therapeutic agent) [Pseudomonas aeruginosa]
Names used: LasB protease [Pseudomonas aeruginosa]

Casilag, F.; Lorenz, A.; Krueger, J.; Klawonn, F.; Weiss, S.; Haeussler, S. The LasB elastase of Pseudomonas aeruginosa acts in concert with alkaline protease AprA to prevent flagellin-mediated immune recognition (2016), Infect. Immun., 84, 162-171 .
Organisms: Pseudomonas aeruginosa, Pseudomonas aeruginosa UCBPP-PA14
Protein: lasB (Q02RJ6) [Pseudomonas aeruginosa, Pseudomonas aeruginosa UCBPP-PA14]
Natural substrates and products: flagellin + H2O -> ? (the enzyme is capable of degrading exogenous flagellin under calcium-replete conditions and prevents flagellin-mediated immune recognition) [Pseudomonas aeruginosa, Pseudomonas aeruginosa UCBPP-PA14]
Function: physiological function (virulence factor) [Pseudomonas aeruginosa]
Expression: up-regulated (it is possible that the induction of LasB production is increased by the combined regulatory activities of the Las and Rhl systems in a manner not applicable to AprA) [Pseudomonas aeruginosa]
Localisation: extracellular [Pseudomonas aeruginosa]
Post-translational modification: proteolytic modification (LasB is produced as a precursor protein that requires autocatalytic processing to ensure proper folding as it is exported across the outer membrane. Ca2+ is needed either for efficient transcription of lasB or during the process of folding and export, as calcium plays a role in the structural integrity of LasB) [Pseudomonas aeruginosa]
Names used: ealastase LasB [Pseudomonas aeruginosa]

Said, Z.S.A.M.; Arifi, F.A.M.; Salleh, A.B.; Rahman, R.N.Z.R.A.; Leow, A.T.C.; Latip, W.; Ali, M.S.M. Unravelling protein -organic solvent interaction of organic solvent tolerant elastase from Pseudomonas aeruginosa strain K crystal structure (2019), Int. J. Biol. Macromol., 127, 575-584 .
Organisms: Pseudomonas aeruginosa
Protein: A7LI11
Metals and ions: Zn2+ (zinc metalloproteinase. His140, His144 and Glu164 serve as ligands for zinc ion)
Crystal structure: capillary seeding crystallization method

Kotb, E.; El-Zawahry, Y.; Saleh, G. Isolation of a putative virulence agent, cytotoxic serine-elastase, from a newly isolated Pseudomonas aeruginosa ZuhP13 (2019), J. Biosci., 44, 7 .
Organisms: Pseudomonas aeruginosa, Pseudomonas aeruginosa ZuhP13
Substrates and products: azocasein + H2O -> ? [Pseudomonas aeruginosa, Pseudomonas aeruginosa ZuhP13]; the enzyme shows both hemolytic and hemorrhagic activities in vivo [Pseudomonas aeruginosa, Pseudomonas aeruginosa ZuhP13]
Inhibitors (-): 1,10-phenanthroline (slight inhibition) [Pseudomonas aeruginosa]; 2,2'-bipyridine (slight inhibition) [Pseudomonas aeruginosa]; Aprotinin (markedly decreases enzymatic activity) [Pseudomonas aeruginosa]; Ba2+ (5 mM, slightly decreases activity) [Pseudomonas aeruginosa]; Ca2+ (5 mM, slightly decreases activity) [Pseudomonas aeruginosa]; Cd2+ (5 mM, decreases activity) [Pseudomonas aeruginosa]; Co2+ (5 mM, slightly decreases activity) [Pseudomonas aeruginosa]; Cu2+ (5 mM, slightly decreases activity) [Pseudomonas aeruginosa]; EDTA (slight inhibition) [Pseudomonas aeruginosa]; Elastatinal (markedly decreases enzymatic activity) [Pseudomonas aeruginosa]; Fe3+ (5 mM, slightly decreases activity) [Pseudomonas aeruginosa]; Hg2+ (5 mM, slightly decreases activity) [Pseudomonas aeruginosa]; Mg2+ (5 mM, slightly decreases activity) [Pseudomonas aeruginosa]; Mn2+ (5 mM, slightly decreases activity) [Pseudomonas aeruginosa]; PMSF (markedly decreases enzymatic activity) [Pseudomonas aeruginosa]; Soybean trypsin inhibitor (markedly decreases enzymatic activity) [Pseudomonas aeruginosa]; TLCK (markedly decreases enzymatic activity) [Pseudomonas aeruginosa]; Zn2+ (slight inhibition) [Pseudomonas aeruginosa]
KM: for azocasein (kcat/Km: 1.3 mg/ml, pH 7.5, 40°C) [Pseudomonas aeruginosa]
kcat: 1.27 s-1 for azocasein (pH 7.5, 40°C) [Pseudomonas aeruginosa]
Localisation: extracellular [Pseudomonas aeruginosa]
Subunits: x * 48000, SDS-PAGE [Pseudomonas aeruginosa]
Molecular weight: 48000 Da (SDS-PAGE) [Pseudomonas aeruginosa]
pH optimum: 7.5 (assay at) [Pseudomonas aeruginosa]
Temperature optimum: 40 °C [Pseudomonas aeruginosa]
Temperature range: 30-50 °C (30°C: about 75% of maximal activity, 50°C: about 85% of maximal activity) [Pseudomonas aeruginosa]
pI: 5.6 [Pseudomonas aeruginosa]
pH stability: 6-9 (1 h, stable) [Pseudomonas aeruginosa]
Thermal stability: 50 °C (half-life time: 297.7 min) [Pseudomonas aeruginosa]; 60 °C (30 min, stable) [Pseudomonas aeruginosa]; 60 °C (half-life time: 97.3 min) [Pseudomonas aeruginosa]; 61.3 °C (midpoint temperature) [Pseudomonas aeruginosa]; 70 °C (half-life time: 26.5 min) [Pseudomonas aeruginosa]; 80 °C (half-life time: 0 min) [Pseudomonas aeruginosa]

Smith, K.; Rajendran, R.; Kerr, S.; Lappin, D.F.; Mackay, W.G.; Williams, C.; Ramage, G. Aspergillus fumigatus enhances elastase production in Pseudomonas aeruginosa co-cultures (2015), Med. Mycol., 53, 645-655 .
Organisms: Pseudomonas aeruginosa
Application: medicine (Pseudomonas aeruginosa cytotoxic elastase is enhanced in the presence of the filamentous fungi Aspergillus fumigatus, suggesting that this may have a role to play in the damaging pathology associated with the lung tissue in this disease. This indicates that patients who have a co-colonisation with these two organisms may have a poorer prognosis)
Names used: Pseudomonas aeruginosa elastase

Li, Y.; Bai, F.; Xia, H.; Zhuang, L.; Xu, H.; Jin, Y.; Zhang, X.; Bai, Y.; Qiao, M. A novel regulator PA5022 (aefA) is involved in swimming motility, biofilm formation and elastase activity of Pseudomonas aeruginosa (2015), Microbiol. Res., 176, 14-20 .
Organisms: Pseudomonas aeruginosa, Pseudomonas aeruginosa PA68
Protein: the PA5022 mutant (with transposon inactivation of PA5022) forms thicker biofilms compared to the PA68 wild-type strain and is impaired in its elastase activity [Pseudomonas aeruginosa, Pseudomonas aeruginosa PA68]
Substrates and products: Elastin + H2O -> ? [Pseudomonas aeruginosa, Pseudomonas aeruginosa PA68]
Function: physiological function (the enzyme is produced during the course of clinical infections and plays an important role in the virulence of Pseudomonas aeruginosa in chronic lung infections) [Pseudomonas aeruginosa]
Names used: LasB protease [Pseudomonas aeruginosa]

van der Plas, M.J.; Bhongir, R.K.; Kjellstroem, S.; Siller, H.; Kasetty, G.; Moergelin, M.; Schmidtchen, A. Pseudomonas aeruginosa elastase cleaves a C-terminal peptide from human thrombin that inhibits host inflammatory responses (2016), Nat. Commun., 7, 11567 .
Organisms: Pseudomonas aeruginosa
Protein: lasB (P14756)
Natural substrates and products: human thrombin + H2O -> ? (digestion of thrombin by Pseudomonas aeruginosa elastase leads to the release of the C-terminal thrombin-derived peptide FYT21, which inhibits pro-inflammatory responses to several pathogen-associated molecular patterns in vitro and in vivo by preventing toll-like receptor dimerization and subsequent activation of down-stream signalling pathways the enzyme cleaves a C-terminal peptide from human thrombin that inhibits host inflammatory responses)
Substrates and products: human thrombin + H2O -> ?
Function: physiological function (digestion of thrombin by Pseudomonas aeruginosa elastase leads to the release of the C-terminal thrombin-derived peptide FYT21, which inhibits pro-inflammatory responses to several pathogen-associated molecular patterns in vitro and in vivo by preventing toll-like receptor dimerization and subsequent activation of down-stream signalling pathwaysthe enzyme cleaves a C-terminal peptide from human thrombin that inhibits host inflammatory responses)
Names used: Pseudomonas aeruginosa elastase

Shinji, T.; Moe, Y.; Yukihiro, K.; Yoko, Y.; Hitoshi, A. Characterization of an organic-solvent-stable elastase from Pseudomonas indica and its potential use in eggshell membrane hydrolysis (2019), Proc. Biochem., 85, 156-163 .
Organisms: Pseudomonas indica, Pseudomonas indica NBRC 103045
Substrates and products: casein + H2O -> ? [Pseudomonas indica, Pseudomonas indica NBRC 103045]; eggshell-membrane + H2O -> ? (the enzyme can be applied to obtain bioactive soluble peptides from eggshell-membrane) [Pseudomonas indica, Pseudomonas indica NBRC 103045]; elasti-orcein + H2O -> ? [Pseudomonas indica, Pseudomonas indica NBRC 103045]
Activators (+): sodium sulfite (enhances hydrolysis of eggshell-membrane) [Pseudomonas indica]
Inhibitors (-): CH2ICOOH (3 mM,88 % inhibition) [Pseudomonas indica]; DTT (3 mM, 24% inhibition) [Pseudomonas indica]; EDTA (3 mM, 14% inhibition) [Pseudomonas indica]; phosphoramidon (3 mM, 13% inhibition) [Pseudomonas indica]; PMSF (5 mM, 27% inhibition) [Pseudomonas indica]; sodium sulfite (3 mM, 94% inhibition) [Pseudomonas indica]
Localisation: extracellular [Pseudomonas indica]
Source tissue: culture fluid [Pseudomonas indica]
pH optimum: 8-9 [Pseudomonas indica]
Temperature optimum: 45 °C (hydrolysis of eggshell-membrane) [Pseudomonas indica]; 55 °C (casein hydrolysis) [Pseudomonas indica]
pH stability: 4.5-12 (stable) [Pseudomonas indica]
Thermal stability: 30-55 °C (stable) [Pseudomonas indica]
Organic solvents: 2-propanol (25% (v/v), 1 week, stable) [Pseudomonas indica]; Acetone (25% (v/v), 1 week, stable) [Pseudomonas indica]; DMSO (25% (v/v), 1 week, stable) [Pseudomonas indica]; Ethanol (25% (v/v), 1 week, stable) [Pseudomonas indica]; Ethyl acetate (25% (v/v), 1 week, stable) [Pseudomonas indica]; hexane (25% (v/v), 1 week, stable) [Pseudomonas indica]
Cloning: expression in Escherichia coli [Pseudomonas indica]
Application: synthesis (the enzyme can be applied to obtain bioactive soluble peptides from eggshell-membrane. Potential applicability of its peptides as functional food and cosmetic additives) [Pseudomonas indica]
Names used: LasB [Pseudomonas indica]